SMY1 (SGD:S000001562)
GO-CAM causal activity model. Organism: Saccharomyces cerevisiae S288C.

Annotated activities:
- SMY1 has cytoskeletal motor activity [mutant phenotype: PMID 9472039]
- SMY1 acts in vesicle transport along actin filament [genetic interaction: PMID 27307583]
- SMY1 has myosin binding; input MYO2 [physical interaction: PMID 27307583]
Other statements:
- SMY1 (located in cellular bud neck) [direct assay: PMID 8188749]
- SMY1 (located in cellular bud tip) [direct assay: PMID 8188749]
- SMY1 (located in cellular bud tip) [direct assay: PMID 9472039]
- SMY1 (located in incipient cellular bud site) [direct assay: PMID 8188749]
- SMY1 (located in mating projection tip) [direct assay: PMID 8188749]
- SMY1 (located in mating projection tip) [high throughput direct assay: PMID 19053807]